Automatic matches of the figure's words to Homo sapiens gene names (unchecked): LRP6, LRP5, RYK, ROR2, GSK3B, APC, CTNNB1, CDH1, BCL9, CCND1, MMP7, NLK

Caption: Overview of the Wnt signaling pathway. In the “Wnt-Off” state, Wnt/receptor interactions are interrupted by secreted Wnt antagonists, including sFRPs, DKKs and WIF1; and β-catenin is degraded by the formation of the “destruction complex” consisting of APC protein, Axin and others. In the “Wnt-On” state, Wnts are are lipid modified by the acyl transferase porcupine in the endoplasmic reticulum, and act in an autocrine and paracrine fashion. The Wnts form a complex with Frizzled receptor and coreceptors LRP5/LRP6. Upon receptor activation, the “destruction complex” which includes APC, Axin and others is inhibited thereby blocking β-catenin phosphorylation for degradation. This inhibition results in cytoplasmic β-catenin stabilization and accummulation which facilitates its translocation into the nucleus. Nuclear β-catenin acts as a transcriptional co-activator for LEF1/TCF, leading gene transcription of Wnt target genes, such as JUN, Cyclin-D1, and MMP7. In addition, Wnts bind to tyrosine-protein kinase transmembrane receptors ROR2 and RYK to activate other non-canonical planar cell polarity, the Wnt/JNK and the Wnt/Calcium pathways.
Paper: Wnt signaling in castration-resistant prostate cancer: implications for therapy. Noriko N Yokoyama, et al. Am J Clin Exp Urol. 2014;2(1):27-44. PMC4219296, Figure 1
Pathway figure: Wnt signaling pathway
